Reaction: 2 diphosphate + (2Z,6Z)-farnesyl diphosphate = dimethylallyl diphosphate + 2 isopentenyl diphosphate
Mass and charge balanced.
Compounds:
- diphosphate (MNXM11; chebi:33019), HO7P2, charge -3, SMILES [H]OP(=O)([O-])OP(=O)([O-])[O-]
- (2Z,6Z)-farnesyl diphosphate (MNXM732546; chebi:60374), C15H25O7P2, charge -3, SMILES CC(C)=CCC/C(C)=C\CC/C(C)=C\COP(=O)([O-])OP(=O)([O-])[O-]
- dimethylallyl diphosphate (MNXM132; chebi:57623), C5H9O7P2, charge -3, SMILES CC(C)=CCOP(=O)([O-])OP(=O)([O-])[O-]
- isopentenyl diphosphate (MNXM83; chebi:128769), C5H9O7P2, charge -3, SMILES C=C(C)CCOP(=O)([O-])OP(=O)([O-])[O-]

The same reaction in each source database:
- KEGG: Dimethylallyl diphosphate + 2 Isopentenyl diphosphate <=> 2 Diphosphate + 2-cis,6-cis-Farnesyl diphosphate
- MetaCyc: prenyl diphosphate + 2 3-methylbut-3-en-1-yl diphosphate => 2 diphosphate + (2Z,6Z)-farnesyl diphosphate
- Rhea: 2 isopentenyl diphosphate + dimethylallyl diphosphate = (2Z,6Z)-farnesyl diphosphate + 2 diphosphate
- ModelSEED: 2 Isopentenyldiphosphate + DMAPP = 2 PPi + 2 H+ + (2Z,6Z)-Farnesyl diphosphate

Names: dimethylallyl-diphosphate:isopentenyl-diphosphate cistransferase (adding 2 isopentenyl units); (2Z,6Z)-farnesyl diphosphate synthase; R09633; Z,Z-FPP synthase; Z,Z-farnesyl pyrophosphate synthase; cis,cis-farnesyl diphosphate synthase; zFPS
EC numbers: 2.5.1.92 ((2Z,6Z)-farnesyl diphosphate synthase)
Source identifiers: KEGG R09633, MetaCyc RXN-10481, Rhea 27810, ModelSEED rxn16477
MetaNetX MNXR113048
